Pathway figure: How two mutations associated with developmental defects impact BMP4 secretion
Paper: Not all dimers are equal. Jeet H Patel, et al. eLife. 2025 May 02;14(NA). PMC12048151, F1
Candidate Homo sapiens genes, from OCR of the figure and alias matching: BMP4, BMP7, FAM20C

Caption: The signaling protein BMP4 (green) is secreted either as a homodimer made up of two identical BMP4 proteins, or a heterodimer comprised of BMP4 and another BMP protein, such as BMP7 (pink; top left panel). An enzyme called FAM20C (blue) adds a phosphoryl group (yellow circle) to the prodomain of BMP4 before it is secreted (top right panel). However, two mutations associated with development defects – S91C and E93G – block this phosphorylation (indicated by a red marker), leading to disruptions in the BMP signaling pathway. In wild-type (WT) embryos, BMP4 homodimers and BMP4/BMP7 heterodimers are generated in the endoplasmic reticulum (ER; bottom left panel). They are then processed for secretion as they exit the ER and head towards the plasma membrane, where the prodomain is cleaved, allowing the dimer to be exported. Kim et al. found that the prodomain mutations S91C and E93G disrupt cleavage and secretion of BMP4 homodimers, but not BM4/BMP7 heterodimers (bottom right panel)
